A KEGG ortholog group

[Pathways]
* Ribosome (map03010)

[Functional classification]
* KEGG Orthology (KO) > Brite Hierarchies > Protein families: genetic information processing > Ribosome
* KEGG Orthology (KO) > Brite Hierarchies > RNA family > Non-coding RNAs
* Ribosome > Ribosomal RNAs > Plastid rRNA
* Non-coding RNAs > Ribosomal RNA > Plastid rRNA

This ortholog is chloroplast 23S ribosomal RNA.
KEGG ortholog K26196
Symbol: rrn23

[Genes in model organisms]
* Arabidopsis thaliana (thale cress): rrn23S, ArthCr089
* Oryza sativa japonica (Japanese rice): OrsajCr114, OrsajCr119

[References]
* Takaiwa F and Sugiura M. The complete nucleotide sequence of a 23-S rRNA gene from tobacco chloroplasts. Eur J Biochem 124:13-9 (1982) PMID:6177532
